Pathway figure: Interactions and feedback loops between Akt and mTOR complexes and energy consuming and energy producing processes
Paper: The Paradox of Akt-mTOR Interactions. Lakshmipathi Vadlakonda, et al. Front Oncol. 2013;3:165. PMC3687210, F1

Caption: The interactions and feedback loops between Akt and mTOR complexes and energy consuming and energy producing processes. Insulin/insulin growth factor signaling (IIS) activates PI3Kinase, which phosphorylates PIP2 to PIP3. Binding of PIP3 to AH/PH domain translocates Akt to the membrane. FoxO transcription factors transcribe rictor leading to assembly of mTORC2 complex, which phosphorylates Akt S473. Activated by PIP3, the PIPDK (originally the PDK1) phosphorylates Akt T308. PI3K-Akt pathway can also be activated independent of IIS (see Mahajan and Mahajan, ). The phosphorylations are stabilized by high ATP:AMP ratio, Akt migrates into cytoplasm and nucleus. In the nucleus it phosphorylates FoxO, translocates it into the cytoplasm, and under low energy levels AMPK promotes its translocation into mitochondria. In cooperation with Sirtuin3, FoxO promotes mitochondrial OXPHOS (Peserico et al., ). Sestrins, transcribed by FoxO inhibit mTORC1 and the energy consuming processes come down. This up regulates ATP:AMP ratio. At basal level of activation, Akt inhibits AS 160 and activates translocation of glucose transporter (GLUT4) to the membrane there by facilitating the glucose entry into the cells. Activated AMPK also promotes glucose transport under low energy conditions (Schwenk et al., ; Wu et al., ). The cycle continues under healthy environments. Under inflammatory environment, either due to the Dietary surplus environment or under stress activated conditions, the IIS is destabilized and causes insulin resistance (see Figure ).
